Relations of Homo sapiens P2RY12 in Comparative Toxicogenomics Database, through Pathway Commons
This database curates links between chemicals and genes. Its gene-to-gene pairs are inferred by rule, often only because both genes are linked to the same chemical, so the cited papers may not show a direct effect.

P2RY12 changes the state of SYK [PMID 12606772].
P2RY12 controls expression of SELP [PMID 18404433].
P2RY12 has its state changed by CYP2C19 [PMID 20217574, 22129738].
P2RY12 is affected by CGP 52608 [PMID 28238834]; S-(1,2-dichlorovinyl)-L-cysteine [PMID 35811015]; aflatoxin B1 [PMID 27153756]; anthraquinone [PMID 32941855]; benzo[a]pyrene [PMID 27901495]; bis(2-ethylhexyl) phthalate [PMID 31163220]; cangrelor [PMID 22273509]; clopidogrel; lipopolysaccharide [PMID 35811015]; ticagrelor.
P2RY12 is in a complex with RORA.